# hypothetical protein (PA0267)

Organism: Pseudomonas aeruginosa PAO1
Location: Cytoplasmic
General function: phosphorelay signal transduction system

## Gene Ontology
Process: phosphorelay signal transduction system